Regulon: PdxW regulon
Organism: Mycobacterium marinum M
Source: RegPrecise 3
Regulator type: Transcription factor
Size: 2 genes in 2 operons
Method: comparative genomics reconstruction; positions are relative to the first gene's start codon
Biological process: Pyridoxine/pyridoxal homeostasis
Regulator family: GntR/MocR
Regulator locus tag: MMAR_2376
Regulog: PdxW - Mycobacteriaceae

Regulated operons:
Operon pdxO
  Site: TATGTACTAGTACATA at -32 (score 5.6)
  pdxO (MMAR_2375): Pyridoxamine 5'-phosphate oxidase-related, FMN-binding
Operon pdxW
  Site: TATGTACTAGTACATA at -25 (score 5.6)
  pdxW (MMAR_2376): Predicted transcriptional regulator of pyridoxine metabolism, GntR/MocR family
